MNXR108380: (2S)-2-{[1-(R)-carboxyethyl]amino}pentanoate dehydrogenase (NAD+, L-aminopentanoate-forming)

Reaction: NADH (MNXM10) + H(+) (MNXM1) + pyruvate (MNXM23) + L-2-aminopentanoate (MNXM4024) = (2S)-2-[(R)-1-carboxyethylamino]pentanoate (MNXM4169) + NAD(+) (MNXM8) + H2O (WATER)
Mass and charge balanced.
Compounds:
- NADH (MNXM10; chebi:57945), C21H27N7O14P2, charge -2, SMILES NC(=O)C1=CN([C@@H]2O[C@H](COP(=O)([O-])OP(=O)([O-])OC[C@H]3O[C@@H](N4C=NC5=C4N=CN=C5N)[C@H](O)[C@@H]3O)[C@@H](O)[C@H]2O)C=CC1
- H(+) (MNXM1; mnx:PROTON), H, charge 1, SMILES [H+]
- pyruvate (MNXM23; chebi:15361), C3H3O3, charge -1, SMILES CC(=O)C(=O)[O-]
- L-2-aminopentanoate (MNXM4024; chebi:58441), C5H11NO2, charge 0, SMILES CCC[C@H]([NH3+])C(=O)[O-]
- (2S)-2-[(R)-1-carboxyethylamino]pentanoate (MNXM4169; chebi:58799), C8H14NO4, charge -1, SMILES CCC[C@H]([NH2+][C@H](C)C(=O)[O-])C(=O)[O-]
- NAD(+) (MNXM8; chebi:57540), C21H26N7O14P2, charge -1, SMILES NC(=O)C1=CC=C[N+]([C@@H]2O[C@H](COP(=O)([O-])OP(=O)([O-])OC[C@H]3O[C@@H](N4C=NC5=C4N=CN=C5N)[C@H](O)[C@@H]3O)[C@@H](O)[C@H]2O)=C1
- H2O (WATER; mnx:WATER), H2O, charge 0, SMILES [H]O[H]
EC numbers: 1.5.1.28 (opine dehydrogenase)

The same reaction in each source database:
- KEGG R03732 ((2S)-2-{[1-(R)-carboxyethyl]amino}pentanoate dehydrogenase (NAD+, L-aminopentanoate-forming)): (2S)-2-{[1-(R)-Carboxyethyl]amino}pentanoate + NAD+ + H2O <=> L-Norvaline + Pyruvate + NADH + H+
- MetaCyc 1.5.1.28-RXN: H2O + NAD+ + (2S)-2-{[1-(R)-carboxyethyl]amino}pentanoate <=> H+ + NADH + pyruvate + L-norvaline
- Rhea 21592: (2S)-2-[(R)-1-carboxyethylamino]pentanoate + NAD(+) + H2O = L-2-aminopentanoate + pyruvate + NADH + H(+)
- ModelSEED rxn02650 ((2S)-2-{[1-(R)-carboxyethyl]amino}pentanoate dehydrogenase (NAD+, L-aminopentanoate-forming); (2S)-2-{[1-(R)-carboxyethyl]amino}pentanoate dehydrogenase (NAD+,; (2S)-2-{[1-(R)-carboxyethyl]amino}pentanoate:NAD+ oxidoreductase (L-aminopentanoate-forming); L-aminopentanoate-forming); R03732; opine dehydrogenase): H2O + NAD + (2S)-2-{[1-(R)-Carboxyethyl]amino}pentanoate = NADH + Pyruvate + H+ + L-Norvaline
